Castasterone biosynthesis, plants, campesterol => castasterone
KEGG module M00371
Class: Pathway modules > Biosynthesis of terpenoids and polyketides > Plant terpenoid biosynthesis

Reaction steps:
(1) Campesterol => 22alpha-Hydroxy-campesterol. Campesterol + Oxygen + [Reduced NADPH---hemoprotein reductase] <=> 22alpha-Hydroxy-campesterol + [Oxidized NADPH---hemoprotein reductase] + H2O (R07445, EC 1.14.14.178, 1.14.13.-); catalysed by steroid 22S-hydroxylase (CYP90B, DWF4, K09587), steroid 22S-hydroxylase (CYP724, D11, K12639). Genes: Arabidopsis DWF4, CYP724A1.
(2) 22alpha-Hydroxy-campesterol => (22S)-22-Hydroxycampest-4-en-3-one. 22alpha-Hydroxy-campesterol + [Reduced NADPH---hemoprotein reductase] + Oxygen <=> (22S)-22-Hydroxycampest-4-en-3-one + [Oxidized NADPH---hemoprotein reductase] + 2 H2O (R07446, EC 1.14.19.79); catalysed by 3beta,22alpha-dihydroxysteroid 3-dehydrogenase (CYP90A1, CPD, K09588). Genes: Arabidopsis CPD.
(3) (22S)-22-Hydroxycampest-4-en-3-one => 22alpha-Hydroxy-5alpha-campestan-3-one. (22S)-22-Hydroxycampest-4-en-3-one + NADPH + H+ <=> 22alpha-Hydroxy-5alpha-campestan-3-one + NADP+ (R07447, EC 1.3.1.22); catalysed by steroid 5-alpha-reductase (DET2, K09591). Genes: Arabidopsis DET2.
(4) 22alpha-Hydroxy-5alpha-campestan-3-one => 3-Dehydro-6-deoxoteasterone. 22alpha-Hydroxy-5alpha-campestan-3-one + [Reduced NADPH---hemoprotein reductase] + Oxygen <=> 3-Dehydro-6-deoxoteasterone + [Oxidized NADPH---hemoprotein reductase] + H2O (R07791, EC 1.14.14.147); catalysed by 3-epi-6-deoxocathasterone 23-monooxygenase (CYP90C1, ROT3, K12637), 3-epi-6-deoxocathasterone 23-monooxygenase (CYP90D1, K12638). Genes: Arabidopsis ROT3, CYP90D1.
(5) 3-Dehydro-6-deoxoteasterone => 6-Deoxotyphasterol. 3-Dehydro-6-deoxoteasterone <=> 6-Deoxotyphasterol (R07473).
(6) 6-Deoxotyphasterol => 6-Deoxocastasterone. 6-Deoxotyphasterol + NADPH + H+ + Oxygen <=> 6-Deoxocastasterone + NADP+ + H2O (R07474, EC 1.14.-.-); catalysed by typhasterol/6-deoxotyphasterol 2alpha-hydroxylase (CYP92A6, K20623).
(7) 6-Deoxocastasterone => 6alpha-Hydroxycastasterone. 6-Deoxocastasterone + Oxygen + [Reduced NADPH---hemoprotein reductase] <=> 6alpha-Hydroxycastasterone + H2O + [Oxidized NADPH---hemoprotein reductase] (R07450, EC 1.14.14.179, 1.14.-.-); catalysed by brassinosteroid 6-oxygenase (CYP85A1, BR6OX1, K09590), brassinosteroid 6-oxygenase / brassinolide synthase (CYP85A2, BR6OX2, K12640), brassinosteroid 6-oxygenase / brassinolide synthase (CYP85A3, K25959). Genes: Arabidopsis BR6OX1, BR6OX2.
(8) 6alpha-Hydroxycastasterone => Castasterone. 6alpha-Hydroxycastasterone + Oxygen + [Reduced NADPH---hemoprotein reductase] <=> Castasterone + 2 H2O + [Oxidized NADPH---hemoprotein reductase] (R07451, EC 1.14.14.179, 1.14.-.-); catalysed by brassinosteroid 6-oxygenase (CYP85A1, BR6OX1, K09590), brassinosteroid 6-oxygenase / brassinolide synthase (CYP85A2, BR6OX2, K12640), brassinosteroid 6-oxygenase / brassinolide synthase (CYP85A3, K25959). Genes: Arabidopsis BR6OX1, BR6OX2.

Required orthologs, block by block:
(1) steroid 22S-hydroxylase (CYP90B, DWF4, K09587) or steroid 22S-hydroxylase (CYP724, D11, K12639)
(2) 3beta,22alpha-dihydroxysteroid 3-dehydrogenase (CYP90A1, CPD, K09588)
(3) steroid 5-alpha-reductase (DET2, K09591)
(4) 3-epi-6-deoxocathasterone 23-monooxygenase (CYP90C1, ROT3, K12637) or 3-epi-6-deoxocathasterone 23-monooxygenase (CYP90D1, K12638)
(5) typhasterol/6-deoxotyphasterol 2alpha-hydroxylase (CYP92A6, K20623)
(6) brassinosteroid 6-oxygenase (CYP85A1, BR6OX1, K09590) or brassinosteroid 6-oxygenase / brassinolide synthase (CYP85A2, BR6OX2, K12640) or brassinosteroid 6-oxygenase / brassinolide synthase (CYP85A3, K25959)

Logical definition:
(K09587,K12639) K09588 K09591 (K12637,K12638) K20623 (K09590,K12640,K25959)

Pathways:
- Brassinosteroid biosynthesis (map00905)
- Metabolic pathways (map01100)
- Biosynthesis of secondary metabolites (map01110)
